Possible Homo sapiens genes, matched automatically to the figure's text: TLR2, STAT3, JAK1

Caption: Summary of proinflammatory immune response in BV-2 microglial cells induced by NfEVs. NfEVs initially stimulate BV-2 microglial cells via the MyD88-dependent TLR-2/TLR-4 pathway. The NF-κB dependent MAPK pathways regulate the production of proinflammatory cytokines and chemokines in NfEVs-stimulated BV-2 microglial cells. Cerdulatinib, a JAK-STAT inhibitor, also downregulated phosphorylation of ERK, suggesting that the ERK is also affected by the JAK-STAT pathway. The image was created using BioRender (https://biorender.com/, accessed on 28 September 2022).
Paper: Naegleria fowleri Extracellular Vesicles Induce Proinflammatory Immune Responses in BV-2 Microglial Cells. Hương Giang Lê, et al. Int J Mol Sci. 2023 Sep;24(17):13623. PMC10487526, F9
Pathway figure: Proinflammatory immune response in BV-2 microglial cells induced by NfEVs
